Iodine staining of starch content together with quantitative measurements (in mg g−1 fresh weight, and as a % of Columbia-0 in parentheses) from four replicate plants, harvested at the end of the day
The Debate on the Pathway of Starch Synthesis: A Closer Look at Low-Starch Mutants Lacking Plastidial Phosphoglucomutase Supports the Chloroplast-Localized Pathway. Sebastian Streb, et al. Plant Physiol. 2009 Dec;151(4):1769-1772. PMC2785970, F3

Iodine staining of starch content together with quantitative measurements (in mg g−1 fresh weight, and as a % of Columbia-0 in parentheses) from four replicate plants, harvested at the end of the day. Growth conditions were as in . Plants for iodine staining and quantitative measurements were 30 and 35 d old, respectively. Methods can be found in the article by .

Possible Homo sapiens genes, matched automatically to the figure's text: PGM1, APBA1, IDO2
